MNXR123507: cis-delta9-3-oxo-C28:1-[acyl-carrier protein] synthase

Reaction: O-[S-(7Z-hexacosenoylpantetheine)-4'-phosphoryl]-L-serine residue + H(+) + a malonyl-[acp] = O-[S-3-oxo-(9Z-octacosenoylpantetheine)-4'-phosphoryl]-L-serine residue + CO2 + a soluble [acyl-carrier protein]
Mass and charge balanced.
EC numbers: 2.3.1.293 (meromycolic acid 3-oxoacyl-(acyl carrier protein) synthase I)

The same reaction in each source database:
- MetaCyc RXN1G-218 (cis-delta9-3-oxo-C28:1-[acyl-carrier protein] synthase): a (7Z)-hexacos-7-enoyl-[acp] + a malonyl-[acp] + H+ => a (9Z)-3-oxooctacos-9-enoyl-[acp] + a soluble [acyl-carrier protein] + CO2
